2,4'-dichlorobiphenyl
Homo sapiens, Comparative Toxicogenomics Database, MeSH C029907

2,4'-dichlorobiphenyl results in increased activity of protein:
- NR1I3 (PMID 26231822)

2,4'-dichlorobiphenyl metabolite binds to protein:
- SULT2A1 (PMID 24508592)

Interactions in context:
- 2,4'-dichlorobiphenyl inhibits the reaction [Metribolone results in increased activity of AR protein] (PMID 18324785)
- 2,4'-dichlorobiphenyl metabolite inhibits the reaction [SULT2A1 protein results in increased sulfation of Dehydroepiandrosterone] (PMID 24508592)

Effects on cell and tissue processes:
- 2,4'-dichlorobiphenyl analog inhibits the reaction [TTR protein results in increased amyloid fibril formation] (PMID 25595224)
